# hsa-miR-1207-5p

Organism: Mus musculus
Source: miRTarBase
Content: experimentally tested microRNA to target interactions; genes are those of the organism named

Weak evidence from HITS-CLIP聽, PMID 24038734 (4):
Serpine1, Rgs4, Gnl1, Hmox1
